Reaction: CMP-N-acetylneuraminate + beta-D-Galactosyl-(1->4)-N-acetyl-beta-D-glucosaminyl-(1->3)-beta-D-galactosyl-(1->4)-beta-D-glucosyl-(1<->1)-ceramide <=> CMP + alpha-N-Acetylneuraminyl-2,3-beta-D-galactosyl-1,4-N-acetyl-beta-D-glucosaminyl-1,3-beta-D-galactosyl-1,4-D-glucosylceramide
KEGG reaction R04656

## Equation
CMP-N-acetylneuraminate + beta-D-Galactosyl-(1->4)-N-acetyl-beta-D-glucosaminyl-(1->3)-beta-D-galactosyl-(1->4)-beta-D-glucosyl-(1<->1)-ceramide <=> CMP + alpha-N-Acetylneuraminyl-2,3-beta-D-galactosyl-1,4-N-acetyl-beta-D-glucosaminyl-1,3-beta-D-galactosyl-1,4-D-glucosylceramide

## Compounds
- CMP (C00055, C9H14N3O8P)
- CMP-N-acetylneuraminate (C00128, C20H31N4O16P)
- beta-D-Galactosyl-(1->4)-N-acetyl-beta-D-glucosaminyl-(1->3)-beta-D-galactosyl-(1->4)-beta-D-glucosyl-(1<->1)-ceramide (C04922, C45H79N2O23R)
- alpha-N-Acetylneuraminyl-2,3-beta-D-galactosyl-1,4-N-acetyl-beta-D-glucosaminyl-1,3-beta-D-galactosyl-1,4-D-glucosylceramide (C04936, C56H96N3O31R)

## Enzymes
- 2.4.99.11 Deleted entry (EC 2.4.3.6)
